Organism: Bos taurus
Type: enzyme
General function: Involved in protein binding

Associated metabolites:
Zinc

Protein: KLF5 protein (gene KLF5, UniProt A4IFB2, BMDBP02385)